MANSC1 (Homo sapiens): relations recorded in Comparative Toxicogenomics Database
Pathway Commons computed the links between genes from records about chemicals. Many just mean that two genes share a chemical or a treatment in the cited papers.

MANSC1 has its expression controlled by TGFB1 [PMID 30165855].
MANSC1 is affected by 1,1,1-Trichloro-2-(o-chlorophenyl)-2-(p-chlorophenyl)ethane [PMID 19371625]; 17beta-estradiol [PMID 20106945, 30165855]; 2,3,7,8-tetrachlorodibenzodioxine [PMID 20106945]; 2-palmitoylglycerol [PMID 37199045]; FR900359 [PMID 37730182]; Lactic Acid [PMID 30851411]; Licochalcone B [PMID 33647349]; N(alpha)-methyl-L-tryptophan [PMID 31054353]; Resveratrol [PMID 19371625]; S-(1,2-dichlorovinyl)-L-cysteine [PMID 35811015]; acrylamide [PMID 32763439]; all-trans-retinoic acid [PMID 21934132, 33167477]; benzo[a]pyrene [PMID 20064835, 21632981, 27901495]; cadmium atom [PMID 35301059]; cisplatin [PMID 27392435]; cobalt dichloride [PMID 19320972, 19376846, 24386269, 24612858]; copper(II) sulfate [PMID 19549813]; doxorubicin [PMID 29803840]; entinostat [PMID 27188386]; ivermectin [PMID 32959892]; lipopolysaccharide [PMID 35811015]; methylmercury chloride [PMID 28001369]; paracetamol [PMID 21420995, 22230336]; potassium chromate [PMID 22714537]; quercetin [PMID 21632981].
MANSC1 is affected by silicon dioxide [PMID 25895662]; sodium arsenite [PMID 29319823, 34032870]; sunitinib [PMID 31533062]; tert-butyl hydroperoxide [PMID 15336504]; thimerosal [PMID 27188386]; trichostatin A [PMID 24935251]; tris(2-butoxyethyl) phosphate [PMID 29024780]; valproic acid [PMID 23179753, 24383497, 24935251, 25979313, 27188386].